EC 2.3.1.71, glycine N-benzoyltransferase (SABIO-RK enzyme)
Other names: benzoyl-CoA:glycine N-benzoyltransferase; benzoyl CoA-amino acid N-acyltransferase; benzoyl-CoA:glycine N-acyltransferase
Class: Transferases > Acyltransferases > Acyltransferases

Reactions measured:
- Glycine + Benzoyl-CoA <-> Coenzyme A + Hippurate